ZNF91 (zinc finger protein 91)
Signalling relations curated in SPIKE. Organism: Homo sapiens.

Interacts with: NDEL1 (Y2H) [PMID 17145710]